Regulon: Zur regulon
Organism: Bacillus pumilus SAFR-032
Source: RegPrecise 3
Regulator type: Transcription factor
Regulation mode: repressor
Size: 8 genes in 5 operons
Method: comparative genomics reconstruction; positions are relative to the first gene's start codon
Biological process: Zinc homeostasis
Effector: Zinc ion, (Zn2+)
Regulator family: FUR
Regulator locus tag: BPUM_2241
Regulog: Zur - Bacillales

Regulated operons:
- znuC-znuB-zur. Site: TAAATCGTAATCATTCTTTTTAT at -46 (score 5.4). Genes: znuC (BPUM_2243): Zinc ABC transporter, ATP-binding protein ZnuC; znuB (BPUM_2242): Zinc ABC transporter, inner membrane permease protein ZnuB; zur (BPUM_2241): Zinc homeostasis transcriptional regulator Zur, Fur family.
- yciC-rpsN2. Site: CAAATCGTAATCATTACTTTTTA at -69 (score 6.6). Genes: yciC (BPUM_3311): Putative metal chaperone, involved in Zn homeostasis, GTPase of COG0523 family; rpsN2 (BPUM_3312): 30S ribosomal protein S14.
- rpmGA1. Site: CAAATCGTAACCATTACGAATTA at -42 (score 6.5). Genes: rpmGA1 (BPUM_3310): 50S ribosomal protein L33.
- rpmE2. Site: TAAAGCGTAATGATTACGTTTTG at -44 (score 6.5). Genes: rpmE2 (BPUM_2709): 50S ribosomal protein L31 type B.
- ytiB. Sites: TAGATAGAAATGATTACGATTTA at -188 (score 6.1); TGTATCGTAATAATTACGATTTG at -151 (score 6.5). Genes: ytiB (BPUM_2707): Carbonic anhydrase (EC 4.2.1.1).
